CEP15 (Homo sapiens): relations recorded in Comparative Toxicogenomics Database
Gene-to-gene relations here were derived automatically, often by joining two papers through a shared chemical. They need not mean that one gene acts on the other.

CEP15 has its expression controlled by NOG [PMID 27188386].
CEP15 is affected by (-)-epigallocatechin 3-gallate [PMID 22079256]; 17beta-estradiol [PMID 21453500, 23019147]; Zinc deficiency [PMID 15226459]; benzo[a]pyrene [PMID 22316170, 27901495]; bis(2-chloroethyl) sulfide [PMID 25102026]; bisphenol A [PMID 29275510, 30816183]; chromium(6+) [PMID 30690063]; coumestrol [PMID 19167446]; cyclosporin A [PMID 20106945]; dorsomorphin [PMID 27188386]; gadodiamide [PMID 20959327]; hydroquinone [PMID 31256213]; ketoconazole [PMID 36621641]; potassium chromate [PMID 22079256, 22714537]; progesterone [PMID 21453500]; sunitinib [PMID 31533062]; trichostatin A [PMID 24935251, 26272509, 27188386]; valproic acid [PMID 23179753, 24383497, 24935251, 25192806, 25979313, 26272509 and 3 more]; vorinostat [PMID 27188386]; zinc sulfate [PMID 15226459].